PSMB10: pathway-derived functional interactions
Reactome functional interaction network. Organism: Homo sapiens.

- PSMB10 acts on [catalysis] CCNE1, CCNE2, GPR37, PRKN, SEPTIN5, SNCAIP, TH.
- PSMB10 acts on and is acted on by [catalysis] SNCA.
- PSMB10 is functionally linked, without direction, to [same complex, shared input] POMP, PSMA1, PSMA2, PSMA3, PSMA4, PSMA5, PSMA6, PSMA7, PSMB11, PSMB3, PSMB4, PSMB6, PSMB7, PSMB8, PSMB9, PSME1, PSME2, PSMG1, PSMG2.